PLEKHA2, pleckstrin homology domain containing, family A (phosphoinositide binding specific) member 2 (Homo sapiens)

Lipid-related gene in the LIPID MAPS Proteome Database (LMP001902). Gene ID 59339. UniProt Q9HB19.

Synonyms: TAPP2
Map Location: 8p11.22
Similarity: Contains 2 PH domains.
GO function: 1-phosphatidylinositol binding (IEA)
Domains: Pleckstrin homology domain; Pleckstrin homology-like domain